pyocyanin biosynthesis

Organisms with evidence: Pseudomonas aeruginosa
Source: MetaCyc

Identifier: PWY-6666
Pathway class: Antibiotic Biosynthesis
Expected taxonomic range: Bacteria

Steps:
1. S-adenosyl-L-methionine + phenazine-1-carboxylate => 5-methylphenazine-1-carboxylate + S-adenosyl-L-homocysteine (EC 2.1.1.327; RXN-11897)
   enzyme: 5-methyl-phenazine-1-carboxylate N-methyltransferase [Pseudomonas aeruginosa], encoded by phzM (PA4209)
2. 5-methylphenazine-1-carboxylate + NADH + oxygen + 2 H+ => pyocyanin + NAD+ + CO2 + H2O (EC 1.14.13.218; RXN-11898)
   enzyme: 5-methylphenazine-1-carboxylate 1-monooxygenase [Pseudomonas aeruginosa], encoded by phzS (PA4217); cofactors: FAD

Genes (2): phzM, phzS
